# rRNA small subunit aminocarboxypropyltransferase
KEGG ortholog K09140
Symbol: TSR3
EC: 2.5.1.157

[Functional classification]
KEGG Orthology (KO) > Brite Hierarchies > Protein families: genetic information processing > Ribosome biogenesis
Enzymes > 2. Transferases > 2.5  Transferring alkyl or aryl groups, other than methyl groups > 2.5.1  Transferring alkyl or aryl groups, other than methyl groups (only sub-subclass identified to date) > 2.5.1.157  rRNA small subunit aminocarboxypropyltransferase
Ribosome biogenesis > Eukaryotic type > Pre-40S particles > Export and cytoplasmic maturation factors

[Genes in model organisms]
Homo sapiens (human): TSR3
Mus musculus (house mouse): Tsr3
Drosophila melanogaster (fruit fly): CG4338
Caenorhabditis elegans (nematode): F52C12.2
Saccharomyces cerevisiae (budding yeast): TSR3
Arabidopsis thaliana (thale cress): AT5G10070
Rattus norvegicus (rat): Tsr3
Danio rerio (zebrafish): tsr3
Schizosaccharomyces pombe (fission yeast): tsr3
Oryza sativa japonica (Japanese rice): 4331931

[Cross-references]
COG: COG2042
GO: 0106388

[References]
Li Z et al. Rational extension of the ribosome biogenesis pathway using network-guided genetics. PLoS Biol 7:e1000213 (2009) doi:10.1371/journal.pbio.1000213
Meyer B et al. Ribosome biogenesis factor Tsr3 is the aminocarboxypropyl transferase responsible for 18S rRNA hypermodification in yeast and humans. Nucleic Acids Res 44:4304-16 (2016) doi:10.1093/nar/gkw244
